Organism: Streptococcus equi subsp. zooepidemicus MGCS10565
Source: RegPrecise 3
Regulator type: RNA regulatory element
Size: 1 genes in 1 operons
Method: comparative genomics reconstruction; positions are relative to the first gene's start codon

Regulated operons:
- trpS. Element: TAGAATGGCCCTAAA... at -295 (score 91.2). Genes: trpS (Sez_1954): Tryptophanyl-tRNA synthetase (EC 6.1.1.2) ## type 2.

Regulon: T-box(Trp) regulon
Biological process: Amino acid metabolism
Effector: Trp-tRNA
Regulator family: RF00230
Regulog: T-box(Trp) - Streptococcaceae
